SynGO synapse annotation of Clstn3
Organism: Mus musculus
Type: Gene Ontology causal activity model
Rationale: Fig.3: "Expressions of CSTs in Mouse Brains" - "All three CST proteins were significantly expressed (although not clearly enriched) in the PSD fraction (Figure 3F), consistent with previously reported biochemical data (Vogt et al., 2001). Taken together, these results indicate that CST-3 is a PSD-localized synaptogenic adhesion molecule." - Based on the known transmembrane topology of the protein, the "integral component of ... membrane" term was chosen.. Experimental description: - "The PSD fraction was prepared as previously described (Dosemeci et al., 2006). Briefly, the mouse brains were..."

Annotated activities:
1. activity of Clstn3 [PMID 24613359]
   occurs in: postsynaptic density membrane (part of glutamatergic synapse (part of brain)) [PMID 24613359]

Gene products: Clstn3